MNXR205916: reaction in the MetaNetX namespace

Reaction: cholesterol ester (MNXM1564118) + 1-arachidonoyl-sn-glycero-3-phosphoethanolamine (MNXM32717) = cholesterol (MNXM726122) + 1,2-distearoylphosphatidylethanolamine (MNXM733922)
Not balanced or not checked.
Compounds:
- cholesterol ester (MNXM1564118; vmhM:xolest2_hs), C28H45O2*, charge 0, SMILES [*]C(=O)O[C@H]1CC[C@@]2(C)C(=CC[C@H]3[C@@H]4CC[C@H]([C@H](C)CCCC(C)C)[C@@]4(C)CC[C@@H]32)C1
- 1-arachidonoyl-sn-glycero-3-phosphoethanolamine (MNXM32717; chebi:64395), C25H44NO7P, charge 0, SMILES CCCCC/C=C\C/C=C\C/C=C\C/C=C\CCCC(=O)OC[C@@H](O)COP(=O)(O)OCCN
- cholesterol (MNXM726122; chebi:16113), C27H46O, charge 0, SMILES CC(C)CCC[C@@H](C)[C@H]1CC[C@H]2[C@@H]3CC=C4C[C@@H](O)CC[C@]4(C)[C@H]3CC[C@]12C
- 1,2-distearoylphosphatidylethanolamine (MNXM733922; chebi:47764), C41H82NO8P, charge 0, SMILES CCCCCCCCCCCCCCCCCC(=O)OCC(COP(=O)(O)OCCN)OC(=O)CCCCCCCCCCCCCCCCC

The same reaction in each source database:
- VMH LCAT3e: cholesterol + phosphatidylethanolamine => cholesterol ester + 1-Arachidonoyl-Sn-Glycero-3-Phosphoethanolamine
